EC 2.8.2.32: scymnol sulfotransferase (BRENDA)

Pettigrew, N.E.; Wright, P.F.A.; Macrides, T.A. Investigation of 5beta-scymnol sulfotransferases from the kidney and testis of Heterodontus portusjacksoni (1998), Comp. Biochem. Physiol. B, 121B, 243-249.
Organisms: Heterodontus portusjacksoni
Natural substrates and products: 3'-phosphoadenosine 5'-phosphosulfate + 5beta-scymnol -> adenosine 3',5'-diphosphate + 5beta-scymnol sulfate
Substrates and products: 3'-phosphoadenosine 5'-phosphosulfate + (24R)-3alpha,7alpha,12alpha,24,26-pentahydroxy-5beta-cholestane-27-ol -> adenosine 3',5'-diphosphate + (24R)-3alpha,7alpha,12alpha,24,26-pentahydroxy-5beta-cholestane-27-sulfate (trivial name 5beta-scymnol; product: trivial name 5beta-scymnol sulfate); 3'-phosphoadenosine 5'-phosphosulfate + (24R)-3alpha,7alpha,12alpha,24,26-pentahydroxy-5beta-cholestane-27-ol -> adenosine 3',5'-diphosphate + (24R)-3alpha,7alpha,12alpha,24,26-pentahydroxy-5beta-cholestane-27-sulfate (trivial name 5beta-scymnol; product: trivial name bbeta-scymnol sulfate); 3'-phosphoadenosine 5'-phosphosulfate + 5alpha-cyprinol -> adenosine 3',5'-diphosphate + 5alpha-cyprinol sulfate (150% of activity with 5beta-scymnol); 3'-phosphoadenosine 5'-phosphosulfate + 5alpha-cyprinol -> adenosine 3',5'-diphosphate + 5alpha-cyprinol sulfate (62% of activity with 5beta-scymnol)
Metals and ions: Mg2+ (0.5 mM, 20% activation); Mg2+ (0.5 mM, 63% activation)
Inhibitors (-): adenosine 3',5'-diphosphate (0.1 mM, 97% inhibition); iodoacetic acid (0.1 mM, 93% inhibition); NaN3 (0.1 mM, 21% inhibition)
Ki: 0.00054 mM for adenosine 3'-5'-diphosphate
KM: 0.0038 mM for (24R)-3alpha,7alpha,12alpha,24,26-pentahydroxy-5beta-cholestane-27-ol (25°C); 0.013 mM for (24R)-3alpha,7alpha,12alpha,24,26-pentahydroxy-5beta-cholestane-27-ol (25°C)
Specific activity: 0.0000000439 µmol/min/mg
Localisation: cytosol
Source tissue: kidney; testis
Molecular weight: 80000 Da (gel filtration)
pH range: 4-7; 5.5-7
Temperature range: 15-37 °C; 20-45 °C
Stability: inactivated by repeated thawing and freezing
Storage: -80°C, no loss of activity
Purification: hydroxylapatite, Sephadex G-100, partially purified

Pettigrew, N.E.; Wright, P.F.A.; Macrides, T.A. 5beta-Scymnol sulfotransferase isolated from the tissues of an Australian shark species (1998), Comp. Biochem. Physiol. B, 121B, 299-307.
Organisms: Heterodontus portusjacksoni
Natural substrates and products: 3'-phosphoadenosine 5'-phosphosulfate + (24R)-3alpha,7alpha,12alpha,24,26-pentahydroxy-5beta-cholestane-27-ol -> adenosine 3',5'-diphosphate + (24R)-3alpha,7alpha,12alpha,24,26-pentahydroxy-5beta-cholestane-27-sulfate (trivial name 5beta-scymnol; product: trivial name 5beta-scymnol sulfate)
Substrates and products: 3'-phosphoadenosine 5'-phosphosulfate + 5alpha-cyprinol -> adenosine 3',5'-diphosphate + 5alpha-cyprinol sulfate; 3'-phosphoadenosine 5'-phosphosulfate + testosterone -> adenosine 3',5'-diphosphate + testosterone sulfate
Inhibitors (-): adenosine 3',5'-diphosphate (competitive inhibition); EDTA (50 mM, 89% inhibition); iodoacetic acid (0.1 mM, 29% inhibition); NaN3 (0.1 mM, 39% inhibition); p-chloromercuribenzoate (0.1 mM, 38% inhibition)
Ki: 0.00037 mM for adenosine 3',5'-diphosphate (vs. 3'-phosphoadenosine 5'-phosphosulfate); 0.00084 mM for adenosine 3',5'-diphosphate (vs. 5beta-scymnol)
KM: 0.003 mM for (24R)-3alpha,7alpha,12alpha,24,26-pentahydroxy-5beta-cholestane-27-ol (room temperature, pH 6.5); 0.0044 mM for 3'-phosphoadenosine 5'-phosphosulfate (room temperature, pH 6.5)
Specific activity: 0.00000002 µmol/min/mg
Localisation: cytosol
Source tissue: liver
Temperature optimum: 37 °C
Temperature range: 20-45 °C
Stability: freeze-thawing reduces activity, enzyme has very low stability at 4°C especially during concentration procedures
Storage: -80°C, at least 12 months, no loss of activity
Purification: hydroxyapatite, DEAE-Sephacel, Sephadex G-100, partially purified

Pettigrew, N.E.; Wright, P.F.A.; Macrides, T.A. 5beta-Scymnol sulfotransferases from the liver of two Australian ray species (1998), Comp. Biochem. Physiol. B, 121B, 341-348.
Organisms: Trygonoptera sp., Trygonorrhina fasciata
Natural substrates and products: 3'-phosphoadenosine 5'-phosphosulfate + (24R)-3alpha,7alpha,12alpha,24,26-pentahydroxy-5beta-cholestane-27-ol -> adenosine 3',5'-diphosphate + (24R)-3alpha,7alpha,12alpha,24,26-pentahydroxy-5beta-cholestane-27-sulfate (trivial name 5beta-scymnol; product: trivial name 5beta-scymnol sulfate) [Trygonorrhina fasciata, Trygonoptera sp.]
Substrates and products: 3'-phosphoadenosine 5'-phosphosulfate + (24R)-3alpha,7alpha,12alpha,24,26-pentahydroxy-5-beta-cholestane-27-yl -> adenosine 3',5'-diphosphate + (24R)-3alpha,7alpha,12alpha,24,26-pentahydroxy-5beta-cholestane-27-yl sulfate (trivial name 5beta-scymnol; product: trivial name 5beta-scymnol sulfate) [Trygonorrhina fasciata]; 3'-phosphoadenosine 5'-phosphosulfate + (24R)-3alpha,7alpha,12alpha,24,26-pentahydroxy-5beta-cholestane-27-ol -> adenosine 3',5'-diphosphate + (24R)-3alpha,7alpha,12alpha,24,26-pentahydroxy-5beta-cholestane-27-sulfate (trivial name 5beta-scymnol; product: trivial name beta-scymnol sulfate) [Trygonoptera sp.]; 3'-phosphoadenosine 5'-phosphosulfate + 5alpha-cyprinol -> adenosine 3',5'-diphosphate + 5alpha-cyprinol sulfate (174% of activity with 5beta-scymnol) [Trygonorrhina fasciata]; 3'-phosphoadenosine 5'-phosphosulfate + 5alpha-cyprinol -> adenosine 3',5'-diphosphate + 5alpha-cyprinol sulfate (250% of activity with 5beta-scymnol) [Trygonoptera sp.]
Metals and ions: Mg2+ (0.5 mM, 35% activation) [Trygonorrhina fasciata]
Inhibitors (-): adenosine-3',5'-diphosphate (0.1 mM, 95% inhibition) [Trygonoptera sp.]; adenosine-3',5'-diphosphate (0.1 mM, 96% inhibition) [Trygonorrhina fasciata]; iodoacetic acid (0.1 mM, 16% inhibition) [Trygonoptera sp.]; iodoacetic acid (0.1 mM, 40% inhibition) [Trygonorrhina fasciata]; NaN3 (0.1 mM, 24% inhibition) [Trygonoptera sp.]
Ki: 0.00098 mM for adenosine-3',5'-diphosphate [Trygonoptera sp.]; 0.019 mM for adenosine-3',5'-diphosphate [Trygonorrhina fasciata]
KM: 0.0059 mM for (24R)-3alpha,7alpha,12alpha,24,26-pentahydroxy-5beta-cholestane-27-ol [Trygonorrhina fasciata]; 0.018 mM for (24R)-3alpha,7alpha,12alpha,24,26-pentahydroxy-5-beta-cholestane-27-ol [Trygonoptera sp.]
Specific activity: 0.0000026 µmol/min/mg [Trygonoptera sp.]; 0.0000035 µmol/min/mg [Trygonorrhina fasciata]
Localisation: cytosol [Trygonorrhina fasciata, Trygonoptera sp.]
Source tissue: kidney [Trygonorrhina fasciata, Trygonoptera sp.]; liver [Trygonorrhina fasciata, Trygonoptera sp.]
Molecular weight: 66000 Da (gel filtration) [Trygonorrhina fasciata]; 69000 Da (gel filtration) [Trygonoptera sp.]
pH optimum: 6.5 [Trygonorrhina fasciata, Trygonoptera sp.]
pH range: 5-7 [Trygonorrhina fasciata]; 5.5-7.5 [Trygonoptera sp.]
Temperature optimum: 30 °C [Trygonorrhina fasciata, Trygonoptera sp.]
Temperature range: 22-37 °C [Trygonoptera sp.]; 25-45 °C [Trygonorrhina fasciata]
Purification: hydroxylapatite, DEAE-Sephacel [Trygonorrhina fasciata]; Sephadex G-100, hydroxylapatite [Trygonoptera sp.]

Macrides, T.A.; Faktor, D.A.; Kalafatis, N.; Amiet, R.G. Enzymic sulfation of bile salts. Partial purification and characterization of an enzyme from the liver of the shark Heterodontus portusjacksoni that catalyses the sulfation of the shark bile steroid 5 beta-scymnol (1994), Comp. Biochem. Physiol. B Biochem. Mol. Biol., 107, 461-469.
Organisms: Heterodontus portusjacksoni
Natural substrates and products: 3'-phosphoadenosine 5'-phosphosulfate + 5beta-scymnol -> adenosine 3',5'-diphosphate + 5beta-scymnol sulfate
Substrates and products: 3'-phosphoadenosine 5'-phosphosulfate + 5beta-scymnol -> adenosine 3',5'-diphosphate + 5beta-scymnol sulfate (sulfation occurs at either the C-26 or C-27 position)
Inhibitors (-): adenosine-3',5'-diphosphate (0.1 mM, 98% inhibition); iodoacetate (0.1 mM, 99% inhibition); NaN3 (0.1 mM, 65% inhibition); p-chloromercuribenzoate (0.1 mM, 67% inhibition)
KM: 0.004 mM for 3'-phosphoadenosine-5'-phosphosulfate (pH 6.5); 0.014 mM for 5beta-scymnol (pH 6.5)
Specific activity: 0.0000000275 µmol/min/mg
Localisation: cytosol
Source tissue: liver
Subunits: monomer (1 * 40000, SDS-PAGE, probably two isoenzymes); monomer (1 * 45000, SDS-PAGE, probably two isoenzymes)
Molecular weight: 40000 Da (gel filtration); 40000 Da (native PAGE, probably two isoenzymes); 45000 Da (native PAGE, probably two isoenzymes)
pI: 5 (isoelectric focusing, probably two isoenzymes); 5.85 (isoelectric focusing, probably two isoenzymes)
Purification: hydroxylapatite, Sephadex G-100

Kurogi, K.; Yoshihama, M.; Horton, A.; Schiefer, I.; Krasowski, M.; Hagey, L.; Williams, F.; Sakakibara, Y.; Kenmochi, N.; Suiko, M.; Liu, M. Identification and characterization of 5alpha-cyprinol-sulfating cytosolic sulfotransferases (Sults) in the zebrafish (Danio rerio) (2017), J. Steroid Biochem. Mol. Biol., 174, 120-127 .
Organisms: Danio rerio, Homo sapiens
Protein: A0A0R4IT32, sult2st3 (A4FUP0), sult3st4 (Q1L874) [Danio rerio]; SULT2A1 (Q06520) [Homo sapiens]
Natural substrates and products: 3'-phosphoadenylyl sulfate + 5alpha-cyprinol -> adenosine 3',5'-bisphosphate + 5alpha-cyprinol sulfate [Homo sapiens, Danio rerio]; 3'-phosphoadenylyl sulfate + 5beta-cyprinol -> adenosine 3',5'-bisphosphate + 5beta-cyprinol sulfate [Homo sapiens, Danio rerio]
Substrates and products: 3'-phosphoadenylyl sulfate + 5alpha-cyprinol -> adenosine 3',5'-bisphosphate + 5alpha-cyprinol sulfate (3alpha,7alpha,12alpha,26,27-pentahydroxy-5alpha-cholestane) [Homo sapiens, Danio rerio]; NMR and mass spectrometry analysis of the reaction products. Human SULT2A1 shows substrate inhibition kinetics for 5alpha-cyprinol and Michaelis-Menten kinetics for beta-cyprinol. High activity with dehydroepiandrosterone (DHEA), cf. EC 2.8.2.2 [Homo sapiens]; NMR and mass spectrometry analysis of the reaction products. The sulfation of both of 5alpha-cyprinol and 5beta-cyprinol by zebrafish Sult2st2 and Sult2st3 can be fitted to substrate inhibition kinetics. No activity with 3alpha,7alpha,12alpha-trihydroxy-5alpha-cholestanoic acid (5alpha-TriOH CA), dehydroepiandrosterone (DHEA) is a poor substrate [Danio rerio]; NMR and mass spectrometry analysis of the reaction products. Zebrafish Sult3st4 shows substrate inhibition kinetics for 5alpha-cyprinol and Michaelis-Menten kinetics for beta-cyprinol. High activity with dehydroepiandrosterone (DHEA), cf. EC 2.8.2.2 [Danio rerio]
Inhibitors (-): 5alpha-cyprinol (substrate inhibition; substrate inhibition; substrate inhibition kinetics) [Danio rerio]; 5alpha-cyprinol (substrate inhibition kinetics) [Homo sapiens]; 5beta-cyprinol (substrate inhibition; substrate inhibition) [Danio rerio]; the sulfation of both of 5alpha-cyprinol and 5beta-cyprinol by zebrafish Sult2st2 and Sult2st3 can be fitted to substrate inhibition kinetics; the sulfation of both of 5alpha-cyprinol and 5beta-cyprinol by zebrafish Sult2st2 and Sult2st3 can be fitted to substrate inhibition kinetics [Danio rerio]
KM: Michaelis-Menten kinetics, kinetic analysis [Danio rerio]; Michaelis-Menten kinetics for beta-cyprinol, kinetic analysis [Homo sapiens, Danio rerio]
Specific activity: 0.00034 µmol/min/mg (substrate 5beta-cyprinol, pH 7.0, 37°C, purified recombinant enzyme) [Homo sapiens]; 0.00115 µmol/min/mg (substrate 5beta-cyprinol, pH 7.0, 28°C, purified recombinant enzyme) [Danio rerio]; 0.00143 µmol/min/mg (substrate 5alpha-cyprinol, pH 7.0, 28°C, purified recombinant enzyme) [Danio rerio]; 0.00471 µmol/min/mg (substrate 5alpha-cyprinol, pH 7.0, 37°C, purified recombinant enzyme) [Homo sapiens]; 0.01008 µmol/min/mg (substrate 5beta-cyprinol, pH 7.0, 28°C, purified recombinant enzyme) [Danio rerio]; 0.01014 µmol/min/mg (substrate 5alpha-cyprinol, pH 7.0, 28°C, purified recombinant enzyme) [Danio rerio]; 0.02642 µmol/min/mg (substrate 5beta-cyprinol, pH 7.0, 28°C, purified recombinant enzyme) [Danio rerio]; 0.02768 µmol/min/mg (substrate 5alpha-cyprinol, pH 7.0, 28°C, purified recombinant enzyme) [Danio rerio]
Function: evolution (both Sult2st2 and Sult2st3 have evolved to sulfate specifically C27-bile alcohol, 5alpha-cyprinol, in Cypriniform fish, whereas the enzymatic characteristics of zebrafish Sult3 members, particularly Sult3st4, correlate with those of human SULT2A1. Whereas zebrafish Sult2 family members are active in the sulfation of bile alcohols, Sult3 family members sulfate 3beta-hydroxysteroids such as pregnenolone and DHEA) [Danio rerio]; evolution (both Sult2st2 and Sult2st3 have evolved to sulfate specifically C27-bile alcohol, 5alpha-cyprinol, in Cypriniform fish, whereas the enzymatic characteristics of zebrafish Sult3 members, particularly Sult3st4, correlate with those of human SULT2A1. Whereas zebrafish Sult2 family members are active in the sulfation of bile alcohols, Sult3 family members sulfate 3beta-hydroxysteroids such as pregnenolone and DHEA. Substrate recognition sites of zebrafish Sult2 and Sult3 family members differ significantly from those of human SULT2A1) [Homo sapiens, Danio rerio]; physiological function (Sult2st2 and Sult2st3 are the major 5alpha-cyprinol-sulfating Sults in zebrafish that sulfate 5alpha-cyprinol at C27 position. Both Sult2st2 and Sult2st3 apparently do not distinguish between 5alpha-cyprinol and 5beta-cyprinol, two bile salts with opposite A/B ring junctions) [Homo sapiens, Danio rerio]
Localisation: cytosol [Homo sapiens, Danio rerio]
pH optimum: 7 (assay at) [Danio rerio]; 7.5-9.5 (broad optimum) [Homo sapiens]; 8.5 [Danio rerio]; 9.5 [Danio rerio]
pH range: 6-10.5 (activity range of Sult2st3) [Danio rerio]; 6-10.5 (activity range, high activity within this range) [Danio rerio]
Temperature optimum: 28 °C (assay at) [Danio rerio]; 37 °C (assay at) [Homo sapiens]
Names used: 5alpha-cyprinol-sulfating cytosolic sulfotransferase [Homo sapiens, Danio rerio]; 5alpha-cyprinol-sulfating Sult [Homo sapiens, Danio rerio]; cf. EC 2.8.2.2 [Homo sapiens]; SULT2A1 [Homo sapiens]; sult2st2 [Danio rerio]; sult2st3 [Danio rerio]; Sult3st4 [Danio rerio]